MNXR109133: 3Alpha, 7Alpha, 12Alpha-Trihydroxy-5Beta-Cholest-24-Enoyl Coenzyme A Hydratase

Reaction: (24E)-3alpha,7alpha-dihydroxy-5beta-cholest-24-en-26-oyl-CoA + H2O = (24R,25R)-3alpha,7alpha,24-trihydroxy-5beta-cholestan-26-oyl-CoA
Mass and charge balanced.
Compounds:
- (24E)-3alpha,7alpha-dihydroxy-5beta-cholest-24-en-26-oyl-CoA (MNXM1104117; chebi:87700), C48H74N7O19P3S, charge -4, SMILES C/C(=C\CC[C@@H](C)[C@H]1CC[C@H]2[C@@H]3[C@H](O)C[C@@H]4C[C@H](O)CC[C@]4(C)[C@H]3CC[C@]12C)C(=O)SCCNC(=O)CCNC(=O)[C@H](O)C(C)(C)COP(=O)([O-])OP(=O)([O-])OC[C@H]1O[C@@H](N2C=NC3=C2N=CN=C3N)[C@H](O)[C@@H]1OP(=O)([O-])[O-]
- H2O (WATER; mnx:WATER), H2O, charge 0, SMILES [H]O[H]
- (24R,25R)-3alpha,7alpha,24-trihydroxy-5beta-cholestan-26-oyl-CoA (MNXM1104176; chebi:87702), C48H76N7O20P3S, charge -4, SMILES C[C@H](CC[C@@H](O)[C@@H](C)C(=O)SCCNC(=O)CCNC(=O)[C@H](O)C(C)(C)COP(=O)([O-])OP(=O)([O-])OC[C@H]1O[C@@H](N2C=NC3=C2N=CN=C3N)[C@H](O)[C@@H]1OP(=O)([O-])[O-])[C@H]1CC[C@H]2[C@@H]3[C@H](O)C[C@@H]4C[C@H](O)CC[C@]4(C)[C@H]3CC[C@]12C
EC numbers: 4.2.1.107 (3alpha,7alpha,12alpha-trihydroxy-5beta-cholest-24-enoyl-CoA hydratase)

The same reaction in each source database:
- BiGG HMR_1706 (3Alpha, 7Alpha, 12Alpha-Trihydroxy-5Beta-Cholest-24-Enoyl Coenzyme A Hydratase): 3alpha,7alpha,24-Trihydroxy-5beta-cholestanoyl-CoA = H2O H2O + 3alpha,7alpha-Dihydroxy-5beta-cholest-24-enoyl-CoA
- KEGG R04809 ((24R,25R)-3alpha,7alpha,24-trihydroxy-5beta-cholestanoyl-CoA hydro-lyase [(24E)-3alpha,7alpha-dihydroxy-5beta-cholest-24-enoyl-CoA-forming]): (24E)-3alpha,7alpha-Dihydroxy-5beta-cholest-24-enoyl-CoA + H2O <=> (24R,25R)-3alpha,7alpha,24-Trihydroxy-5beta-cholestanoyl-CoA
- MetaCyc RXN-9847: (24E)-3alpha,7alpha-dihydroxy-5beta-cholest-24-enoyl-CoA + H2O => (24R,25R)-3alpha,7alpha,24-trihydroxy-5beta-cholestanoyl CoA
- Rhea 47408: (24E)-3alpha,7alpha-dihydroxy-5beta-cholest-24-en-26-oyl-CoA + H2O = (24R,25R)-3alpha,7alpha,24-trihydroxy-5beta-cholestan-26-oyl-CoA
- ModelSEED rxn03286 (3alpha,7alpha,24-trihydroxy-5beta-cholestanoyl-CoA hydro-lyase [3alpha,7alpha-dihydroxy-5beta-cholest-24-enoyl-CoA-forming]; R04809): H2O + 3alpha,7alpha-Dihydroxy-5beta-cholest-24-enoyl-CoA = 3alpha,7alpha,24-Trihydroxy-5beta-cholestanoyl-CoA
- ModelSEED rxn25885 (RXN-9847.c): H2O + (24E)-3alpha,7alpha-dihydroxy-5beta-cholest-24-enoyl-CoA = (24R,25R)-3alpha,7alpha,24-trihydroxy-5beta-cholestanoyl CoA
- ModelSEED rxn25886 (RXN-9847.x): H2O + (24E)-3alpha,7alpha-dihydroxy-5beta-cholest-24-enoyl-CoA = (24R,25R)-3alpha,7alpha,24-trihydroxy-5beta-cholestanoyl CoA
